beta-Alanine metabolism in Pseudomonas putida
Subsystem of Nogales2020 - Genome-scale metabolic network of Pseudomonas putida (iJN1462) (BioModels BIOMD0000001093), a genome-scale metabolic model of Pseudomonas putida. It holds 7 reactions and 11 genes.
The model assigns no subsystems; reactions are grouped by the KEGG pathway of their KEGG reaction, so a group may be only a fragment of its pathway.

1. Dihydropyrimidinase (5,6-dihydrouracil) (DHPM1), EC 3.5.2.2
   5,6-dihydrouracil + H2O => N-Carbamoyl-beta-alanine + H+  (cytosol)
   Genes: pydB [PP_4036]

2. B-ureidopropionase (UPPN), EC 3.5.1.6
   N-Carbamoyl-beta-alanine + H2O + 2 H+ => Beta-Alanine + CO2 + Ammonium  (cytosol)
   Genes: PP_0614 or hyuC [PP_4034]

3. B alanine pyruvate aminotransferase (APATr), EC 2.6.1.18
   Beta-Alanine + Pyruvate <=> L-Alanine + Malonate semialdehyde  (cytosol)
   Genes: PP_0596

4. Methylmalonate-semialdehyde dehydrogenase (malonic semialdehyde) (MMSAD3), EC 1.2.1.18, 1.2.1.27
   CoA + Malonate semialdehyde + NAD+ => Acetyl-CoA + CO2 + NADH  (cytosol)
   Genes: mmsA-I [PP_0597]

5. Pantothenate synthase (PANTS), EC 6.3.2.1
   Beta-Alanine + ATP + (R)-Pantoate => AMP + H+ + (R)-Pantothenate + Diphosphate  (cytosol)
   Genes: panC [PP_4700]

6. Aminobutyraldehyde dehydrogenase (ABUTD), EC 1.2.1.19, 1.2.1.3, 1.2.1.-
   4-Aminobutanal + H2O + NAD+ => 4-Aminobutanoate + 2 H+ + NADH  (cytosol)
   Genes: kauB [PP_5278] or patD [PP_1481] or prr [PP_2801]

7. Dihydrouracil dehydrogenase (NADP) (DURAD), EC 1.3.1.2
   5,6-dihydrouracil + NADP+ <=> H+ + NADPH + Uracil  (cytosol)
   Genes: pydA [PP_4038] and pydX [PP_4037]

Genes: PP_0596, pydB, mmsA-I, panC, PP_0614, hyuC, kauB, patD, prr, pydA, pydX